Leucine, isoleucine and valine metabolism

Organism: Toxoplasma gondii ME49
Source: Library of Apicomplexan Metabolic Pathways (LAMP)

Enzymes:
- 3-hydroxyisobutyrate dehydrogenase; EC Number: 1.1.1.31; Gene id: TGME49_272410
- 3-hydroxyacyl-CoA dehydrogenase; EC Number: 1.1.1.35; Gene id: TGME49_234570; Protein localisation: Apical (anterior vesicle); Cytosol; Posterior vesicle; Localisation data source: Apiloc
- Methylmalonate-semialdehyde dehydrogenase; EC Number: 1.2.1.27; Gene id: TGME49_311370
- Aldehyde dehydrogenase; EC Number: 1.2.1.3; Gene id: TGME49_264000
- Aldehyde dehydrogenase; EC Number: 1.2.1.3; Gene id: TGME49_288450
- 3-methyl-2-oxobutanoate dehydrogenase alpha subunit (part of branched chain keto-acid dehydrogenase complex); EC Number: 1.2.4.4; Gene id: TGME49_239490; Protein localisation: Mitochondrion; Localisation data source: Previous publication
- 3-methyl-2-oxobutanoate dehydrogenase alpha subunit (part of branched chain keto-acid dehydrogenase complex); EC Number: 1.2.4.4; Gene id: TGME49_292100
- 3-methyl-2-oxobutanoate dehydrogenase beta subunit (part of branched chain keto-acid dehydrogenase complex); EC Number: 1.2.4.4; Gene id: TGME49_314400; Protein localisation: Mitochondrion; Localisation data source: Previous publication
- Isovaleryl-CoA dehydrogenase; EC Number: 1.3.8.4; Gene id: TGME49_205430
- Butyryl-CoA dehydrogenase; EC Number: 1.3.99.2; Gene id: TGME49_266270
- Dihydrolipoyl dehydrogenase (part of branched chain keto-acid dehydrogenase complex); EC Number: 1.8.1.4; Gene id: TGME49_206470; Protein localisation: Mitochondrion; Localisation data source: Apiloc; Previous publication
- 2-methyl-acetoacetyl-CoA thiolase; EC Number: 2.3.1.16; Gene id: TGME49_273740
- Dihydrolipoyl transacylase (part of branched chain keto-acid dehydrogenase complex); EC Number: 2.3.1.168; Gene id: TGME49_319920; Protein localisation: Mitochondrion; Localisation data source: Previous publication
- Acetyl-CoA C-acetyltransferase; EC Number: 2.3.1.9; Gene id: TGME49_301120; Protein localisation: Mitochondrion; Localisation data source: Previous publication
- Leucyltransferase; EC Number: 2.3.2.6; Gene id: TGME49_202590
- Branched-chain-amino-acid transaminase; EC Number: 2.6.1.42; Gene id: TGME49_281500
- Branched-chain-amino-acid transaminase; EC Number: 2.6.1.42; Gene id: TGME49_297850
- 3-hydroxyisobutyryl-CoA hydrolase; EC Number: 3.1.2.4; Gene id: TGME49_224090; Protein localisation: Nucleus; Localisation data source: Previous publication
- 3-hydroxyisobutyryl-CoA hydrolase; EC Number: 3.1.2.4; Gene id: TGME49_294190; Protein localisation: Mitochondrion; Localisation data source: Previous publication
- Hydroxymethylglutaryl-CoA lyase; EC Number: 4.1.3.4; Gene id: TGME49_204460
- Enoyl-CoA hydratase; EC Number: 4.2.1.17; Gene id: TGME49_202140
- Enoyl-CoA hydratase; EC Number: 4.2.1.17; Gene id: TGME49_242390
- Enoyl-CoA hydratase; EC Number: 4.2.1.17; Gene id: TGME49_310830
- Enoyl-CoA hydratase; EC Number: 4.2.1.17; Gene id: TGME49_317705
- Methylglutaconyl-CoA hydratase; EC Number: 4.2.1.18; Gene id: Missing in annotation
- Leucine-tRNA ligase; EC Number: 6.1.1.4; Gene id: TGME49_266730; Protein localisation: Apicoplast; Localisation data source: Apiloc
- Leucine-tRNA ligase; EC Number: 6.1.1.4; Gene id: TGME49_292080; Protein localisation: Cytosol; Localisation data source: Previous publication
- Isoleucine-tRNA ligase; EC Number: 6.1.1.5; Gene id: TGME49_207640; Protein localisation: Cytosol; Localisation data source: Previous publication
- Valine-tRNA ligase; EC Number: 6.1.1.9; Gene id: TGME49_216500
- Valine-tRNA ligase; EC Number: 6.1.1.9; Gene id: TGME49_253290; Protein localisation: Cytosol; Localisation data source: Previous publication
- Acetoacetate-CoA ligase; EC Number: 6.2.1.16; Gene id: TGME49_219230
- Methylcrotonoyl-CoA carboxylase; EC Number: 6.4.1.4; Gene id: TGME49_269680
- other listed genes: TGME49_005310, TGME49_021290, TGME49_022680, TGME49_022690
- other listed genes: TGME49_036810, TGME49_049485, TGME49_070110, TGME49_090320
- other listed genes: TGME49_091360, TGME49_091370, TGME49_100646, TGME49_113170
- other listed genes: TGME49_013500, TGME49_014450, TGME49_033880, TGME49_062564
- other listed genes: TGME49_062568, TGME49_100642, TGME49_100643, TGME49_127550
- other listed genes: TGME49_018380, TGME49_034660, TGME49_051700, TGME49_068410
- other listed genes: TGME49_068420, TGME49_100648, TGME49_108900, TGME49_108910
- other listed genes: TGME49_115650, TGME49_121380

Toxoplasma gondii possesses the pathway for degradation of branched chain amino acids leucine, isoleucine and valine, a pathway present in both animals and plants. These amino acids are essential to all the apicomplexans including Toxoplasma and Plasmodium species. This amino acids degradation pathway may well provide a source of acetyl-CoA for the Krebs cycle in starving animals. The T. gondii genome possesses the genes for enzymes which catalyse the degradation of these branched chain amino acids into acetyl-CoA, (R)-methyl-malonyl-CoA and propionyl-CoA. The absence of mitochondrial pyruvate dehydrogenase complex suggests that this mitochondrial pathway may provide an alternative source of acetyl-CoA for the TCA cycle in Toxoplasma. Although propionyl-CoA, another product of this process is toxic, the 2-methylcitrate cycle can metabolise it to pyruvate.
The only enzyme missing in the T. gondii genome is methylglutaconyl-CoA hydratase (4.2.1.18). Although the pathway is complete in Toxoplasma, Plasmodium falciparum does not possess a complete pathway. The Leucine, isoleucine and valine metabolism pathway in P. falciparum has the enzymes that participate in the beginning of the pathway including branched chain alpha-keto acid dehydrogenase complex and branched chain amino acid transaminase. The enzymes Enoyl-CoA hydratase and 3-hydroxy isobutyryl dehydrogenase are also present in the genome. The acyl-CoA dehydrogenases such as isovaleryl-CoA dehydrogenase and the enzymes catalysing the downstream reactions involved in degradation of 3-hydroxyisovaleryl-CoA, 3-hydroxy-2-isobutyrate and (S)-hydroxy-2-methylbutyryl-CoA to acetyl-CoA, propionyl-CoA and methyl-malonyl-CoA are absent.
List of genes annotated as tRNA-Leu in T. gondii genome
List of genes annotated as tRNA-Ile in T. gondii genome
List of genes annotated as tRNA-Val in T. gondii genome

Sources and fates of metabolites:
- substrate L-Leucine, from Host
- product 3-hydroxyisovaleryl-CoA, used in Host?
- substrate L-Isoleucine, from Host
- product (R)-methylmalonyl-CoA, used in Host?
- substrate L-Valine, from Host
- product Propanoyl-CoA, used in 2-methylcitrate cycle
- substrate 2-oxoglutarate, from Pyruvate metabolism, Tricarboxylic acid (TCA) cycle
- product L-Glutamate, used in Glutamate metabolism
- substrate Thiamine diphosphate, from Thiamine salvage
- product Acetyl-CoA, used in Pyruvate metabolism, Tricarboxylic acid (TCA) cycle, Fatty acid elongation in the cytosol, Fatty acid elongation in the ER
